Polyunsaturated fatty acid biosynthesis in Anabaena variabilis

Class: Lipid metabolism

Member: sn-1 oleoyl-lipid 12-desaturase, gene desA, UniProt Q79F72, EC 1.14.19.45
  a 1-[(9Z)-octadecenoyl]-2-acyl-glycerolipid + 2 reduced [2Fe-2S]-[ferredoxin] + O2 + 2 H(+) => a 1-[(9Z,12Z)-octadecdienoyl]-2-acyl-glycerolipid + 2 oxidized [2Fe-2S]-[ferredoxin] + 2 H2O [RHEA:46776] PMID:8155883
  Cofactors: Fe(2+)
  Location: Membrane; Multi-pass membrane protein
  Function: Desaturase involved in fatty acid biosynthesis (PubMed:8155883). Introduces a double bond at carbon 12 of oleoyl groups (18:1) attached to the sn-1 position of the glycerol moiety of membrane glycerolipids (PubMed:8155883).
  Evidence for the pathway: experimental (PMID:8155883)
Member: sn-1 stearoyl-lipid 9-desaturase, gene desC, UniProt Q79F73, EC 1.14.19.28
  a 1-octadecanoyl 2-acyl-glycerolipid + 2 reduced [2Fe-2S]-[ferredoxin] + O2 + 2 H(+) => a 1-[(9Z)-octadecenoyl]-2-acyl-glycerolipid + 2 oxidized [2Fe-2S]-[ferredoxin] + 2 H2O [RHEA:46772] PMID:7929259
  Cofactors: Fe(2+)
  Location: Membrane; Multi-pass membrane protein
  Evidence for the pathway: experimental (PMID:7929259)
